# Convallagenin A
KEGG compound C08890

## Properties
- Formula: C27H44O5
- Exact mass: 448.3189
- Mol weight: 448.63

## Classification
- Lipids > ST  Sterol lipids > ST01 Sterols > ST0108 Spirostanols and derivatives
- Phytochemical compounds > Terpenoids > Steroids > Spirostan

## Cross-references
- CAS: 17149-95-0
- PubChem: 11083
- ChEBI: 3862
- LIPIDMAPS: LMST01080034
- KNApSAcK: C00003567
- NIKKAJI: J9.075A
